Curated chemical-gene interactions, Comparative Toxicogenomics Database (part 2 of 2)
Organism: Rattus norvegicus

- [Dibutyl Phthalate co-treated with Diethylhexyl Phthalate co-treated with vinclozolin co-treated with prochloraz co-treated with the compound co-treated with Linuron co-treated with epoxiconazole co-treated with Dichlorodiphenyl Dichloroethylene] results in decreased expression of GLS mRNA (PMID 25607892)
- [Dibutyl Phthalate co-treated with Diethylhexyl Phthalate co-treated with vinclozolin co-treated with prochloraz co-treated with the compound co-treated with Linuron co-treated with epoxiconazole co-treated with Dichlorodiphenyl Dichloroethylene] results in decreased expression of GRIA2 mRNA (PMID 25607892)
- [Dibutyl Phthalate co-treated with Diethylhexyl Phthalate co-treated with vinclozolin co-treated with prochloraz co-treated with the compound co-treated with Linuron co-treated with epoxiconazole co-treated with Dichlorodiphenyl Dichloroethylene] results in decreased expression of GRIA4 mRNA (PMID 25607892)
- [Dibutyl Phthalate co-treated with Diethylhexyl Phthalate co-treated with vinclozolin co-treated with prochloraz co-treated with the compound co-treated with Linuron co-treated with epoxiconazole co-treated with Dichlorodiphenyl Dichloroethylene] results in increased expression of GRIK1 mRNA (PMID 25607892)
- [Dibutyl Phthalate co-treated with Diethylhexyl Phthalate co-treated with vinclozolin co-treated with prochloraz co-treated with the compound co-treated with Linuron co-treated with epoxiconazole co-treated with Dichlorodiphenyl Dichloroethylene] results in decreased expression of GRIK2 mRNA (PMID 25607892)
- [Dibutyl Phthalate co-treated with Diethylhexyl Phthalate co-treated with vinclozolin co-treated with prochloraz co-treated with the compound co-treated with Linuron co-treated with epoxiconazole co-treated with Dichlorodiphenyl Dichloroethylene] results in increased expression of GRIN1 mRNA (PMID 25607892)
- [Dibutyl Phthalate co-treated with Diethylhexyl Phthalate co-treated with vinclozolin co-treated with prochloraz co-treated with the compound co-treated with Linuron co-treated with epoxiconazole co-treated with Dichlorodiphenyl Dichloroethylene] results in increased expression of GRIN2B mRNA (PMID 25607892)
- [Dibutyl Phthalate co-treated with Diethylhexyl Phthalate co-treated with vinclozolin co-treated with prochloraz co-treated with the compound co-treated with Linuron co-treated with epoxiconazole co-treated with Dichlorodiphenyl Dichloroethylene] results in decreased expression of GRIP1 mRNA (PMID 25607892)
- [Dibutyl Phthalate co-treated with Diethylhexyl Phthalate co-treated with vinclozolin co-treated with prochloraz co-treated with the compound co-treated with Linuron co-treated with epoxiconazole co-treated with Dichlorodiphenyl Dichloroethylene] results in increased expression of HES6 mRNA (PMID 25607892)
- [Dibutyl Phthalate co-treated with Diethylhexyl Phthalate co-treated with vinclozolin co-treated with prochloraz co-treated with the compound co-treated with Linuron co-treated with epoxiconazole co-treated with Dichlorodiphenyl Dichloroethylene] results in increased expression of IGF2R mRNA (PMID 25607892)
- [Dibutyl Phthalate co-treated with Diethylhexyl Phthalate co-treated with vinclozolin co-treated with prochloraz co-treated with the compound co-treated with Linuron co-treated with epoxiconazole co-treated with Dichlorodiphenyl Dichloroethylene] results in decreased expression of IL1RAPL1 mRNA (PMID 25607892)
- [vinclozolin co-treated with the compound] results in increased expression of LHB protein (PMID 12563111)
- [Dibutyl Phthalate co-treated with Diethylhexyl Phthalate co-treated with vinclozolin co-treated with prochloraz co-treated with the compound co-treated with Linuron co-treated with epoxiconazole co-treated with Dichlorodiphenyl Dichloroethylene] results in decreased expression of LRRC7 mRNA (PMID 25607892)
- [Dibutyl Phthalate co-treated with Diethylhexyl Phthalate co-treated with vinclozolin co-treated with prochloraz co-treated with the compound co-treated with Linuron co-treated with epoxiconazole co-treated with Dichlorodiphenyl Dichloroethylene] results in increased expression of MAGI2 mRNA (PMID 25607892)
- [Dibutyl Phthalate co-treated with Diethylhexyl Phthalate co-treated with vinclozolin co-treated with prochloraz co-treated with the compound co-treated with Linuron co-treated with epoxiconazole co-treated with Dichlorodiphenyl Dichloroethylene] results in increased expression of MDGA2 mRNA (PMID 25607892)
- [Dibutyl Phthalate co-treated with Diethylhexyl Phthalate co-treated with vinclozolin co-treated with prochloraz co-treated with the compound co-treated with Linuron co-treated with epoxiconazole co-treated with Dichlorodiphenyl Dichloroethylene] results in decreased expression of NF1 mRNA (PMID 25607892)
- [Dibutyl Phthalate co-treated with Diethylhexyl Phthalate co-treated with vinclozolin co-treated with prochloraz co-treated with the compound co-treated with Linuron co-treated with epoxiconazole co-treated with Dichlorodiphenyl Dichloroethylene] results in decreased expression of NLGN1 mRNA (PMID 25607892)
- [Dibutyl Phthalate co-treated with Diethylhexyl Phthalate co-treated with vinclozolin co-treated with prochloraz co-treated with the compound co-treated with Linuron co-treated with epoxiconazole co-treated with Dichlorodiphenyl Dichloroethylene] affects the expression of NOTCH2 mRNA (PMID 25607892)
- [Dibutyl Phthalate co-treated with Diethylhexyl Phthalate co-treated with vinclozolin co-treated with prochloraz co-treated with the compound co-treated with Linuron co-treated with epoxiconazole co-treated with Dichlorodiphenyl Dichloroethylene] results in increased expression of NOTCH3 mRNA (PMID 25607892)
- [Dibutyl Phthalate co-treated with Diethylhexyl Phthalate co-treated with vinclozolin co-treated with prochloraz co-treated with the compound co-treated with Linuron co-treated with epoxiconazole co-treated with Dichlorodiphenyl Dichloroethylene] results in decreased expression of NOTCH4 mRNA (PMID 25607892)
- [Dibutyl Phthalate co-treated with Diethylhexyl Phthalate co-treated with vinclozolin co-treated with prochloraz co-treated with the compound co-treated with Linuron co-treated with epoxiconazole co-treated with Dichlorodiphenyl Dichloroethylene] results in increased expression of NRCAM mRNA (PMID 25607892)
- [Dibutyl Phthalate co-treated with Diethylhexyl Phthalate co-treated with vinclozolin co-treated with prochloraz co-treated with the compound co-treated with Linuron co-treated with epoxiconazole co-treated with Dichlorodiphenyl Dichloroethylene] results in decreased expression of NRG1 mRNA (PMID 25607892)
- [Dibutyl Phthalate co-treated with Diethylhexyl Phthalate co-treated with vinclozolin co-treated with prochloraz co-treated with the compound co-treated with Linuron co-treated with epoxiconazole co-treated with Dichlorodiphenyl Dichloroethylene] results in increased expression of NRG1 mRNA (PMID 25607892)
- [Dibutyl Phthalate co-treated with Diethylhexyl Phthalate co-treated with vinclozolin co-treated with prochloraz co-treated with the compound co-treated with Linuron co-treated with epoxiconazole co-treated with Dichlorodiphenyl Dichloroethylene] results in increased expression of NRXN1 mRNA (PMID 25607892)
- [Dibutyl Phthalate co-treated with Diethylhexyl Phthalate co-treated with vinclozolin co-treated with prochloraz co-treated with the compound co-treated with Linuron co-treated with epoxiconazole co-treated with Dichlorodiphenyl Dichloroethylene] results in decreased expression of NRXN2 mRNA (PMID 25607892)
- [Dibutyl Phthalate co-treated with Diethylhexyl Phthalate co-treated with vinclozolin co-treated with prochloraz co-treated with the compound co-treated with Linuron co-treated with epoxiconazole co-treated with Dichlorodiphenyl Dichloroethylene] results in decreased expression of NTRK2 mRNA (PMID 25607892)
- [vinclozolin co-treated with the compound co-treated with Flutamide] results in decreased expression of ODC1 mRNA (PMID 17420220)
- [Dibutyl Phthalate co-treated with Diethylhexyl Phthalate co-treated with vinclozolin co-treated with prochloraz co-treated with the compound co-treated with Linuron co-treated with epoxiconazole co-treated with Dichlorodiphenyl Dichloroethylene] results in decreased expression of PGR mRNA (PMID 25607892)
- [Dibutyl Phthalate co-treated with Diethylhexyl Phthalate co-treated with vinclozolin co-treated with prochloraz co-treated with the compound co-treated with Linuron co-treated with epoxiconazole co-treated with Dichlorodiphenyl Dichloroethylene] results in decreased expression of PRKN mRNA (PMID 25607892)
- [Dibutyl Phthalate co-treated with Diethylhexyl Phthalate co-treated with vinclozolin co-treated with prochloraz co-treated with the compound co-treated with Linuron co-treated with epoxiconazole co-treated with Dichlorodiphenyl Dichloroethylene] results in increased expression of RELN mRNA (PMID 25607892)
- [Dibutyl Phthalate co-treated with Diethylhexyl Phthalate co-treated with vinclozolin co-treated with prochloraz co-treated with the compound co-treated with Linuron co-treated with epoxiconazole co-treated with Dichlorodiphenyl Dichloroethylene] results in decreased expression of ROBO1 mRNA (PMID 25607892)
- [Dibutyl Phthalate co-treated with Diethylhexyl Phthalate co-treated with vinclozolin co-treated with prochloraz co-treated with the compound co-treated with Linuron co-treated with epoxiconazole co-treated with Dichlorodiphenyl Dichloroethylene] results in decreased expression of RXRA mRNA (PMID 25607892)
- [Dibutyl Phthalate co-treated with Diethylhexyl Phthalate co-treated with vinclozolin co-treated with prochloraz co-treated with the compound co-treated with Linuron co-treated with epoxiconazole co-treated with Dichlorodiphenyl Dichloroethylene] results in decreased expression of SHANK2 mRNA (PMID 25607892)
- [Dibutyl Phthalate co-treated with Diethylhexyl Phthalate co-treated with vinclozolin co-treated with prochloraz co-treated with the compound co-treated with Linuron co-treated with epoxiconazole co-treated with Dichlorodiphenyl Dichloroethylene] results in decreased expression of SLC1A2 mRNA (PMID 25607892)
- [Dibutyl Phthalate co-treated with Diethylhexyl Phthalate co-treated with vinclozolin co-treated with prochloraz co-treated with the compound co-treated with Linuron co-treated with epoxiconazole co-treated with Dichlorodiphenyl Dichloroethylene] results in decreased expression of SLC1A6 mRNA (PMID 25607892)
- [Dibutyl Phthalate co-treated with Diethylhexyl Phthalate co-treated with vinclozolin co-treated with prochloraz co-treated with the compound co-treated with Linuron co-treated with epoxiconazole co-treated with Dichlorodiphenyl Dichloroethylene] results in decreased expression of SLIT1 mRNA (PMID 25607892)
- [Dibutyl Phthalate co-treated with Diethylhexyl Phthalate co-treated with vinclozolin co-treated with prochloraz co-treated with the compound co-treated with Linuron co-treated with epoxiconazole co-treated with Dichlorodiphenyl Dichloroethylene] results in decreased expression of SPTBN2 mRNA (PMID 25607892)
- [Dibutyl Phthalate co-treated with Diethylhexyl Phthalate co-treated with vinclozolin co-treated with prochloraz co-treated with the compound co-treated with Linuron co-treated with epoxiconazole co-treated with Dichlorodiphenyl Dichloroethylene] results in increased expression of STMN2 mRNA (PMID 25607892)
- [Dibutyl Phthalate co-treated with Diethylhexyl Phthalate co-treated with vinclozolin co-treated with prochloraz co-treated with the compound co-treated with Linuron co-treated with epoxiconazole co-treated with Dichlorodiphenyl Dichloroethylene] results in decreased expression of STS mRNA (PMID 25607892)
- [Dibutyl Phthalate co-treated with Diethylhexyl Phthalate co-treated with vinclozolin co-treated with prochloraz co-treated with the compound co-treated with Linuron co-treated with epoxiconazole co-treated with Dichlorodiphenyl Dichloroethylene] results in increased expression of STXBP1 mRNA (PMID 25607892)
- [Dibutyl Phthalate co-treated with Diethylhexyl Phthalate co-treated with vinclozolin co-treated with prochloraz co-treated with the compound co-treated with Linuron co-treated with epoxiconazole co-treated with Dichlorodiphenyl Dichloroethylene] results in increased expression of SYNGAP1 mRNA (PMID 25607892)
- [Dibutyl Phthalate co-treated with Diethylhexyl Phthalate co-treated with vinclozolin co-treated with prochloraz co-treated with the compound co-treated with Linuron co-treated with epoxiconazole co-treated with Dichlorodiphenyl Dichloroethylene] affects the expression of SYP mRNA (PMID 25607892)
- [Dibutyl Phthalate co-treated with Diethylhexyl Phthalate co-treated with vinclozolin co-treated with prochloraz co-treated with the compound co-treated with Linuron co-treated with epoxiconazole co-treated with Dichlorodiphenyl Dichloroethylene] results in increased expression of TGFB1 mRNA (PMID 25607892)
- [Dibutyl Phthalate co-treated with Diethylhexyl Phthalate co-treated with vinclozolin co-treated with prochloraz co-treated with the compound co-treated with Linuron co-treated with epoxiconazole co-treated with Dichlorodiphenyl Dichloroethylene] results in increased expression of TSC2 mRNA (PMID 25607892)
- [Dibutyl Phthalate co-treated with Diethylhexyl Phthalate co-treated with vinclozolin co-treated with prochloraz co-treated with the compound co-treated with Linuron co-treated with epoxiconazole co-treated with Dichlorodiphenyl Dichloroethylene] results in decreased expression of UNC5B mRNA (PMID 25607892)

Effects on cell and tissue processes:
- [Diethylhexyl Phthalate co-treated with the compound] results in increased initiation of primordial ovarian follicle growth, in Ovary (PMID 34051340)
- [Diethylhexyl Phthalate co-treated with the compound] results in increased positive regulation of corticosteroid hormone secretion, in Plasma (PMID 34051340)
- [[Diethylhexyl Phthalate co-treated with the compound] results in increased positive regulation of corticosteroid hormone secretion] which results in increased secretion of Corticosterone, in Plasma (PMID 34051340)
- the compound results in increased positive regulation of DNA-binding transcription factor activity, in Pituitary Gland, Cell Line, Tumor (PMID 28973306)
- [Diethylhexyl Phthalate co-treated with the compound] results in increased positive regulation of estrogen secretion, in Plasma (PMID 34051340)
- [[Diethylhexyl Phthalate co-treated with the compound] results in increased positive regulation of estrogen secretion] which results in increased secretion of Estrone, in Plasma (PMID 34051340)
- [Diethylhexyl Phthalate co-treated with the compound] results in increased positive regulation of progesterone secretion, in Plasma (PMID 34051340)
- [[Diethylhexyl Phthalate co-treated with the compound] results in increased positive regulation of progesterone secretion] which results in increased secretion of Progesterone, in Plasma (PMID 34051340)

Compound: procymidone (MeSH C035988)
